A biosynthetic gene cluster
Organism: Actinoplanes teichomyceticus (NCBI taxon 1867)
Biosynthetic class: NRPS, Type I
Locus: AJ632270.1
Annotation: completeness unknown, quality questionable.

Genes, in cluster order
- CAG14998.1: transcriptional regulator. predicted role: regulatory
- CAG14999.1: transcriptional regulator. predicted role: regulatory
- CAG15000.1: short chain dehydrogenase. predicted role: biosynthetic, additional; domain order PKS_KR
- CAG15001.1: MurF-like protein
- CAG15002.1: D-lactate dehydrogenase. predicted role: biosynthetic, additional; domains 2-Hacid_dh_C
- CAG15003.1: ligase. predicted role: biosynthetic, additional; domains Dala_Dala_lig_N, ATP-grasp_3, Dala_Dala_lig_C, ATP-grasp
- CAG15004.1: dipeptidase. predicted role: resistance
- CAG15005.1: dihydrofolate reductase
- CAG15006.1: transcriptional regulator. predicted role: regulatory
- CAG15007.1: two component response regulator. predicted role: regulatory
- CAG15008.1: glycosyltransferase. predicted role: biosynthetic, additional; domains Glyco_transf_28, Glyco_tran_28_C
- teiA (CAG15009.1): peptide synthetase, module 1-2. predicted role: biosynthetic; domain order AMP-binding - PCP - Cglyc - AMP-binding - PCP - Epimerization - TIGR01720
- teiB (CAG15010.1): peptide synthetase, module 3. predicted role: biosynthetic; domain order Cglyc - AMP-binding - PCP
- teiC (CAG15011.1): peptide synthetase, module 4-6. predicted role: biosynthetic; domain order NRPS-COM_Nterm - Cglyc - AMP-binding - PCP - Epimerization - TIGR01720 - Cglyc - AMP-binding - PCP - Epimerization - TIGR01720 - Cglyc - AMP-binding - PCP
- teiD (CAG15012.1): peptide synthetase, module 7. predicted role: biosynthetic; domain order NRPS-COM_Nterm - Cglyc - AMP-binding - PCP - X - Thioesterase
- CAG15013.1: hypothetical protein. predicted role: biosynthetic, additional
- CAG15014.1: hypothetical protein. predicted role: biosynthetic, additional; domains PIG-L
- CAG15015.1: mannossyltransferase
- CAG15016.1: ABC transporter. predicted role: transport
- CAG15017.1: P450 monooxygenase. predicted role: biosynthetic, additional; domains p450
- CAG15018.1: P450 monooxygenase. predicted role: biosynthetic, additional; domains p450
- CAG15019.1: P450 monooxygenase. predicted role: biosynthetic, additional; domains p450
- CAG15020.1: halogenase. predicted role: biosynthetic, additional; domains Trp_halogenase
- CAG15021.1: P450 monooxygenase. predicted role: biosynthetic, additional; domains p450
- CAG15022.1: glycosyltransferase. predicted role: biosynthetic, additional; domains Glyco_transf_28
- CAG15023.1: acyltransferase
- CAG15024.1: b-hydroxylase
- CAG15025.1: Acyl-CoA synthase. predicted role: biosynthetic, additional; domain order CAL_domain
- CAG15026.1: heptulosonate synthase
- CAG15027.1: transcriptional regulator
- CAG15028.1: LuxR regulatory protein. predicted role: regulatory
- CAG15029.1: DpgA protein. predicted role: biosynthetic; domains Chal_sti_synt_N, Chal_sti_synt_C
- CAG15030.1: DpgB protein. domain order ECH
- CAG15031.1: DpgC protein. predicted role: biosynthetic, additional; domain order ECH
- CAG15032.1: DpgD protein. predicted role: biosynthetic, additional; domain order ECH
- CAG15033.1: Na+-H+ antiporter. predicted role: transport
- CAG15034.1: GTP cyclohydrolase I
- CAG15035.1: HpgT protein. predicted role: biosynthetic, additional; domain order Aminotran_1_2
- CAG15036.1: prephenate dehydrogenase
- CAG15037.1: nonheme iron dioxygenase
- CAG15038.1: hypothetical protein
- CAG15039.1: hypothetical protein. predicted role: other
- CAG15040.1: HmaS protein
- CAG15041.1: HmO protein
- CAG15042.1: thioesterase, type II. predicted role: biosynthetic, additional; domain order Thioesterase
- CAG15043.1: transcriptional regulator. predicted role: regulatory
- CAG15044.1: transposase. predicted role: other
- CAG15045.1: hypothetical protein
- CAG15046.1: manganese ABC transporter. predicted role: transport

Assembly line
Modules named Unk have no recorded position, so they may be out of order or listed twice.
Module Unk01 on teiA (NRPS type1): adenylation selecting 4-hydroxyphenylglycine [ATP-PPi exchange assay [PMID 32359003, PMID 15113000]]
Module Unk02 on teiA (NRPS type1): adenylation selecting tyrosine [ATP-PPi exchange assay [PMID 15113000, PMID 32359004]]
Module Unk03 on teiB (NRPS type1): adenylation selecting 3,5-dihydroxyphenylglycine [ATP-PPi exchange assay [PMID 15113000, PMID 32359005]]
Module Unk04 on teiC (NRPS type1): adenylation selecting 4-hydroxyphenylglycine [ATP-PPi exchange assay [PMID 15113000, PMID 32359006]]
Module Unk05 on teiC (NRPS type1): adenylation selecting 4-hydroxyphenylglycine [ATP-PPi exchange assay [PMID 32359007, PMID 15113000]]
Module Unk06 on teiC (NRPS type1): adenylation selecting tyrosine [ATP-PPi exchange assay [PMID 15113000, PMID 32359008]]
Module Unk07 on teiD (NRPS type1): adenylation selecting 3,5-dihydroxyphenylglycine [ATP-PPi exchange assay [PMID 15113000, PMID 32359009]]

References: PMID 15113000, PMID 32359003, PMID 32359004, PMID 32359005, PMID 32359006, PMID 32359007, PMID 32359008, PMID 32359009

This cluster makes teicoplanin (MIBiG BGC0000441).

Compounds
- teicoplanin: C58H45Cl2N7O18, 1197.2198 Da; SMILES C1[C@@H]2C(=O)N[C@@H](C3=CC(=CC(=C3)O)OC4=C(C=CC(=C4)[C@H](C(=O)N2)N)O)C(=O)N[C@@H]5C6=CC(=C(C(=C6)OC7=C(C=C(C=C7)[C@H]([C@H]8C(=O)NC(C9=CC(=CC(=C9C2=C(C=CC(=C2)[C@H](C(=O)N8)NC5=O)O)O)O)C(=O)O)O)Cl)O)OC2=C(C=C1C=C2)Cl; database ids pubchem:16162959